Cytochromes
Mus musculus, MitoCarta3.0 (Rath et al. 2021, PMID:33174596)

Parent terms: is a Electron carriers

Members (5):
- Cyb5b (cytochrome b5 type B): (outer membrane)
- Cyc1 (cytochrome c-1): (inner membrane)
- Cycs (cytochrome c, somatic): (intermembrane space)
- Cyct (cytochrome c, testis): (intermembrane space)
- mt-Cytb (cytochrome b, mitochondrial): (inner membrane)
